Data on one enzyme class from the literature (BRENDA)
Reaction: 2-Furoyl-CoA + H2O + acceptor = S-(5-Hydroxy-2-furoyl)-CoA + reduced acceptor

Koenig, K.; Andreesen, J.R. Molybdenum involvement in aerobic degradation of 2-furoic acid by Pseudomonas putida Fu1 (1989), Appl. Environ. Microbiol., 55, 1829-1834.
Organisms: Pseudomonas putida, Pseudomonas putida Fu1
Natural substrates and products: 2-furoyl-CoA + H2O + acceptor -> S-(5-hydroxy-2-furoyl)-CoA + reduced acceptor [Pseudomonas putida, Pseudomonas putida Fu1]
Substrates and products: 2-furoyl-CoA + H2O + acceptor -> S-(5-hydroxy-2-furoyl)-CoA + reduced acceptor (acceptors: nitro blue tetrazolium, methylene blue, 3-(4,5-dimethyl-2-thiazolyl)-2,5-diphenyl-2H-tetrazolium bromide, membrane fraction of Pseudomonas putida) [Pseudomonas putida, Pseudomonas putida Fu1]
Metals and ions: Molybdenum [Pseudomonas putida]
Inhibitors (-): cyanide [Pseudomonas putida]; tungstate [Pseudomonas putida]
KM: 0.02-0.05 mM for 2-Furoyl-CoA [Pseudomonas putida]
Specific activity: 0.09 µmol/min/mg (micromol 2-furoyl-CoA/min/mg, in crude extract) [Pseudomonas putida]
Molecular weight: 100000 Da (gel filtration) [Pseudomonas putida]
pH optimum: 7.5 (2-furoyl-CoA + nitro blue tetrazolium) [Pseudomonas putida]

Nagel, M.; Koenig, K.; Andreesen, J.R. Bactopterin as component of eubacterial dehydrogenases involved in hydroxylation reactions initiating the degradation of nicotine, nicotinate, and 2-furancarboxylate (1989), FEMS Microbiol. Lett., 60, 323-326.
Organisms: Pseudomonas putida, Pseudomonas putida Fu1
Natural substrates and products: 2-furoyl-CoA + H2O + acceptor -> S-(5-hydroxy-2-furoyl)-CoA + reduced acceptor [Pseudomonas putida, Pseudomonas putida Fu1]
Substrates and products: 2-furoyl-CoA + H2O + acceptor -> S-(5-hydroxy-2-furoyl)-CoA + reduced acceptor (acceptors: nitro blue tetrazolium, methylene blue, 3-(4,5-dimethyl-2-thiazolyl)-2,5-diphenyl-2H-tetrazolium bromide, membrane fraction of Pseudomonas putida) [Pseudomonas putida, Pseudomonas putida Fu1]
Cofactors: Bactopterin [Pseudomonas putida]; FAD [Pseudomonas putida]
Metals and ions: Molybdenum [Pseudomonas putida]

Kitcher, J.P.; Trudgill, P.W.; Rees, J.S. Purification and properties of 2-furoyl-coenzyme A hydroxylase from Pseudomonas putida F2 (1972), Biochem. J., 130, 121-132.
Organisms: Pseudomonas putida, Pseudomonas putida F2
Reaction and mechanism: 2-furoyl-CoA + H2O + acceptor = S-(5-hydroxy-2-furoyl)-CoA + reduced acceptor (mechanism) [Pseudomonas putida]
Natural substrates and products: 2-furoyl-CoA + H2O + acceptor -> S-(5-hydroxy-2-furoyl)-CoA + reduced acceptor [Pseudomonas putida, Pseudomonas putida F2]
Substrates and products: 2-furoyl-CoA + H2O + acceptor -> S-(5-hydroxy-2-furoyl)-CoA + reduced acceptor (acceptors: nitro blue tetrazolium, methylene blue, 3-(4,5-dimethyl-2-thiazolyl)-2,5-diphenyl-2H-tetrazolium bromide, membrane fraction of Pseudomonas putida; product: product is tautomerized to 5-oxo-DELTA2-dihydro-2-furoyl-CoA) [Pseudomonas putida, Pseudomonas putida F2]
Metals and ions: copper [Pseudomonas putida]; no Fe [Pseudomonas putida]
Inhibitors (-): Bathocuproin [Pseudomonas putida]; Cuprizone [Pseudomonas putida]; cyanide (not) [Pseudomonas putida]; not inhibitory: diethyldithiocarbamate, p-chloromercuribenzoate, arsenite, iodoacetamide, 2-n-heptyl-4-hydroxyquinoline N-oxide, azide, alpha,alpha'-bipyridyl, Tiron (i.e. disodium 1,2-dihydroxybenzene-3,5-disulfonate), 8-hydroxyquinoline, menadione [Pseudomonas putida]
KM: 0.02-0.05 mM for 2-Furoyl-CoA [Pseudomonas putida]
Molecular weight: 3270000 Da (sedimentation equilibrium) [Pseudomonas putida]
pH optimum: 8.5-9.5 (2-furoyl-CoA + methylene blue) [Pseudomonas putida]

Griffin, M.; Kitcher, J.P.; Trudgill, P.W. Some studies on the purified 2-furoyl-coenzyme A hydroxylase from Pseudomonas putida F2 (1971), Biochem. J., 125, 19.
Organisms: Pseudomonas putida, Pseudomonas putida F2
Natural substrates and products: 2-furoyl-CoA + H2O + acceptor -> S-(5-hydroxy-2-furoyl)-CoA + reduced acceptor [Pseudomonas putida, Pseudomonas putida F2]
Substrates and products: 2-furoyl-CoA + H2O + acceptor -> S-(5-hydroxy-2-furoyl)-CoA + reduced acceptor (acceptors: nitro blue tetrazolium, methylene blue, 3-(4,5-dimethyl-2-thiazolyl)-2,5-diphenyl-2H-tetrazolium bromide, membrane fraction of Pseudomonas putida) [Pseudomonas putida, Pseudomonas putida F2]
Cofactors: FAD (no flavin cofactor) [Pseudomonas putida]
KM: 0.02-0.05 mM for 2-Furoyl-CoA [Pseudomonas putida]
Molecular weight: 900000 Da (gel filtration) [Pseudomonas putida]
Purification: single absorption peak at 273 nm [Pseudomonas putida]

Koenig, K.; Andreesen, J.R. Xanthine dehydrogenase and 2-furoyl-coenzyme A dehydrogenase from Pseudomonas putida Fu1: two molybdenum-containing dehydrogenases of novel structural composition (1990), J. Bacteriol., 172, 5999-6009.
Organisms: Pseudomonas putida, Pseudomonas putida Fu1
Substrates and products: 2-furoyl-CoA + H2O + acceptor -> S-(5-hydroxy-2-furoyl)-CoA + reduced acceptor (2-furoyl-CoA is the only substrate) [Pseudomonas putida, Pseudomonas putida Fu1]
KM: 0.02-0.05 mM for 2-Furoyl-CoA [Pseudomonas putida]
Subunits: heterotetramer (alpha2,beta2, 2 * 25000 + 2 * 55000, SDS-PAGE) [Pseudomonas putida]
Molecular weight: 25000 Da (alpha2,beta2, 2 * 25000 + 2 * 55000, SDS-PAGE) [Pseudomonas putida]; 55000 Da (alpha2,beta2, 2 * 25000 + 2 * 55000, SDS-PAGE) [Pseudomonas putida]; 150000 Da (PAGE, gel filtration) [Pseudomonas putida]
Storage: -20°C, stable over a long period of time [Pseudomonas putida]

Enzyme: EC 1.3.99.8: 2-furoyl-CoA dehydrogenase.
Class: Oxidoreductases > Acting on the CH-CH group of donors > With unknown physiological acceptors
Synonyms: 2-furoyl coenzyme A dehydrogenase, 2-furoyl coenzyme A hydroxylase, dehydrogenase, 2-furoyl coenzyme A, furoyl-CoA hydroxylase
KEGG pathways: Microbial metabolism in diverse environments
MetaCyc pathways: 5-hydroxymethylfurfural degradation; furfural degradation